Equation: (8Z,11Z,14Z)-eicosatrienoyl-CoA + 2 Fe(II)-[cytochrome b5] + O2 + 2 H(+) = (5Z,8Z,11Z,14Z)-eicosatetraenoyl-CoA + 2 Fe(III)-[cytochrome b5] + 2 H2O
Participants:
- (8Z,11Z,14Z)-eicosatrienoyl-CoA [(8Z,11Z,14Z)-icosatrienoyl-CoA(4−)]: CHEBI:74264; formula C41H64N7O17P3S, charge -4; SMILES CCCCC/C=C\C/C=C\C/C=C\CCCCCCC(=O)SCCNC(=O)CCNC(=O)[C@H](O)C(C)(C)COP(=O)([O-])OP(=O)([O-])OC[C@H]1O[C@@H](n2cnc3c(N)ncnc32)[C@H](O)[C@@H]1OP(=O)([O-])[O-]
- O2 [dioxygen]: CHEBI:15379; formula O2, charge 0; SMILES O=O
- 2 x Fe(II)-[cytochrome b5]: GENERIC:10438; reactive part Fe(2+) (CHEBI:29033)
- 2 x H(+) [hydron]: CHEBI:15378; formula H, charge 1; SMILES [H+]
- (5Z,8Z,11Z,14Z)-eicosatetraenoyl-CoA [arachidonoyl-CoA(4−)]: CHEBI:57368; formula C41H62N7O17P3S, charge -4; SMILES CCCCC/C=C\C/C=C\C/C=C\C/C=C\CCCC(=O)SCCNC(=O)CCNC(=O)[C@H](O)C(C)(C)COP(=O)([O-])OP(=O)([O-])OC[C@H]1O[C@@H](n2cnc3c(N)ncnc32)[C@H](O)[C@@H]1OP(=O)([O-])[O-]
- 2 x Fe(III)-[cytochrome b5]: GENERIC:10439; reactive part Fe(3+) (CHEBI:29034)
- 2 x H2O [water]: CHEBI:15377; formula H2O, charge 0; SMILES O
Reaction SMILES (left to right): CCCCC/C=C\C/C=C\C/C=C\CCCCCCC(=O)SCCNC(=O)CCNC(=O)[C@H](O)C(C)(C)COP(=O)([O-])OP(=O)([O-])OC[C@H]1O[C@@H](N2C=NC3=C2N=CN=C3N)[C@H](O)[C@@H]1OP(=O)([O-])[O-].[Fe+2].[Fe+2].O=O.[H+].[H+]>>CCCCC/C=C\C/C=C\C/C=C\C/C=C\CCCC(=O)SCCNC(=O)CCNC(=O)[C@H](O)C(C)(C)COP(=O)([O-])OP(=O)([O-])OC[C@H]1O[C@@H](N2C=NC3=C2N=CN=C3N)[C@H](O)[C@@H]1OP(=O)([O-])[O-].[Fe+3].[Fe+3].[H]O[H].[H]O[H]
Status: approved, chemically balanced.
Specific form of: (8Z,11Z,14Z)-eicosatrienoyl-CoA + AH2 + O2 = (5Z,8Z,11Z,14Z)-eicosatetraenoyl-CoA + A + 2 H2O (RHEA:36879)

Enzymes curated in Swiss-Prot (7 proteins, 7 organisms):
- Caenorhabditis elegans: fat-4 (G5EG11; physiological direction left-to-right; experimental; PMID:11972048, PMID:9917342, PMID:26806391)
- Danio rerio (Zebrafish) (Brachydanio rerio): fads2 (Q9DEX7; physiological direction left-to-right; experimental; PMID:11724940)
- Homo sapiens (Human): FADS1 (O60427; physiological direction left-to-right; experimental; PMID:10601301, PMID:10769175)
- Papio anubis (Olive baboon): FADS1 (A4UVI1; physiological direction left-to-right; experimental; PMID:22619218)
- Rattus norvegicus (Rat): Fads1 (Q920R3; physiological direction left-to-right; experimental; PMID:24070791)
- Siganus canaliculatus (White-spotted spinefoot) (Chaetodon canaliculatus): fad1 (B2KKL4; physiological direction left-to-right; experimental; PMID:20826444)
- Mus musculus (Mouse): Fads1 (Q920L1; physiological direction left-to-right; curator inference; PMID:22534642)

Literature: PMID:16403015, PMID:21193673, PMID:10769175, PMID:10601301

Enzyme classification: EC 1.14.19.44, acyl-CoA (8-3)-desaturase
Gene Ontology function: GO:0062076 acyl-CoA (8-3)-desaturase activity
Cross-references: MetaCyc RXN-16064
Rhea entry RHEA:46424.
